Isosilybin
KEGG compound C16808

[Properties]
Formula: C25H22O10
Exact mass: 482.1213
Mol weight: 482.43

[Classification]
Lipids > PK  Polyketides > PK12 Flavonoids > PK1214 Flavanones

[Cross-references]
CAS: 72581-71-6
PubChem: 96023332
KNApSAcK: C00008662
NIKKAJI: J458.501A
